ATXN2L: innate immunity interactions
Curated in InnateDB. Organism: Homo sapiens.

BMI1 interacts with ATXN2L (physical association). coimmunoprecipitation, epithelial cell, prostate gland, PMID 24457600; affinity chromatography technology, PMID 24457600
Complex of 16 interactors (physical association). pull down, epithelial cell, embryonic kidney cell line, PMID 21827211
ISG15 physically interacts with ATXN2L (physical interaction). coimmunoprecipitation, epithelial cell, cervical cancer cell line, PMID 16009940
SMAD3 interacts with ATXN2L (physical association). tandem affinity purification, keratinocyte, keratinocyte cell line, PMID 18729074; affinity chromatography technology, PMID 18729074